Organism: Bos taurus
Type: enzyme
General function: Involved in calcium ion binding

Associated metabolites:
Calcium

Protein: Calpain 3, (P94) (gene CAPN3, UniProt A6QP82, BMDBP02747)